Unspecified-Degradation-Products (cpd28304) in ModelSEED biochemistry

Synonyms: [unspecified degradation products]

MetaCyc Unspecified-Degradation-Products

Formed in:
- O2 + Ethylnitronate <=> Acetaldehyde + Nitrite + Unspecified-Degradation-Products (rxn17393, EC 1.13.12.16)
- H2O + Thyroglobulin-triiodothyronines <=> T3 + Unspecified-Degradation-Products (rxn20948)
- H2O + Thyroglobulin-L-thyroxines <=> 3,3',5,5'-tetraiodo-L-thyronine + Unspecified-Degradation-Products (rxn20950)
- O2 + 3-aci-Nitropropanoate <=> Nitrite + 3-Oxopropanoate + Unspecified-Degradation-Products (rxn44386, EC 1.13.12.16)